Reaction: Morphine + [Reduced NADPH---hemoprotein reductase] + Oxygen <=> Normorphine + Formaldehyde + [Oxidized NADPH---hemoprotein reductase] + H2O
KEGG reaction R08265

Equation:
Morphine + [Reduced NADPH---hemoprotein reductase] + Oxygen <=> Normorphine + Formaldehyde + [Oxidized NADPH---hemoprotein reductase] + H2O

Compounds:
* H2O (C00001, H2O)
* Oxygen (C00007, O2)
* Formaldehyde (C00067, CH2O)
* Morphine (C01516, C17H19NO3)
* [Reduced NADPH---hemoprotein reductase] (C03024)
* [Oxidized NADPH---hemoprotein reductase] (C03161)
* Normorphine (C11785, C16H17NO3)

Substrate-product pairs:
* Morphine / Normorphine (RC01198)
* Formaldehyde / Morphine (RC02299)

Pathways:
* Drug metabolism - cytochrome P450 (map00982)

Enzymes:
* unspecific monooxygenase (EC 1.14.14.1)

Comment:
* P450:N-demethylation
